Lipoprotein biosynthesis (signal peptide cleavage) in Sphingopyxis alaskensis (strain DSM 13593 / LMG 18877 / RB2256) (Sphingomonas alaskensis)

Class: Protein modification

Member: Lipoprotein signal peptidase, gene lspA (Sala_2356), UniProt Q1GQK7, EC 3.4.23.36
  Release of signal peptides from bacterial membrane prolipoproteins. Hydrolyzes -Xaa-Yaa-Zaa-|-(S,diacylglyceryl)Cys-, in which Xaa is hydrophobic (preferably Leu), and Yaa (Ala or Ser) and Zaa (Gly or Ala) have small, neutral side chains.
  Location: Cell inner membrane; Multi-pass membrane protein
  Function: This protein specifically catalyzes the removal of signal peptides from prolipoproteins.
  Evidence for the pathway: by sequence model
